MNXR103586: RE1952

Reaction: 5(S),6(S)-epoxy-15(R)-hydroxyeicosatetraenoate (MNXM162637) + H2O (WATER) = 15-epi-lipoxin A4 (MNXM735216)
Mass and charge balanced.
Compounds:
- 5(S),6(S)-epoxy-15(R)-hydroxyeicosatetraenoate (MNXM162637; biggM:CE2566), C20H29O4, charge -1, SMILES CCCCC[C@H](O)C=CC=CC=C/C=C/[C@H]1O[C@H]1CCCC(=O)[O-]
- H2O (WATER; mnx:WATER), H2O, charge 0, SMILES [H]O[H]
- 15-epi-lipoxin A4 (MNXM735216; biggM:CE2568), C20H31O5, charge -1, SMILES CCCCC[C@@H](O)/C=C/C=C\C=C\C=C\[C@@H](O)[C@H](O)CCCC(=O)[O-]

The same reaction in each source database:
- BiGG RE1952C (RE1952): 15-epi-lipoxin A4 = H2O H2O + 5(S),6(S)-epoxy-15(R)-hydroxyeicosatetraenoate
- BiGG RE1952R (RE1952): 15-epi-lipoxin A4 = H2O H2O + 5(S),6(S)-epoxy-15(R)-hydroxyeicosatetraenoate
- BiGG RE1952X (RE1952): 15-epi-lipoxin A4 = H2O H2O + 5(S),6(S)-epoxy-15(R)-hydroxyeicosatetraenoate
- VMH RE1952C: Water + 5(S),6(S)-epoxy-15(R)-hydroxyeicosatetraenoate => 15-epi-lipoxin A4
- VMH RE1952R: Water + 5(S),6(S)-epoxy-15(R)-hydroxyeicosatetraenoate => 15-epi-lipoxin A4
- VMH RE1952X: Water + 5(S),6(S)-epoxy-15(R)-hydroxyeicosatetraenoate => 15-epi-lipoxin A4
